MNXR120877: reaction in the MetaNetX namespace

Reaction: Valienol 7-phosphate (MNXM163602) + Acceptor (MNXM8975) = a reduced two electron carrier (MNXM36) + valienone 7-phosphate (MNXM9225)
Not balanced or not checked.
Compounds:
- Valienol 7-phosphate (MNXM163602; keggC:C21415), C7H13O8P, charge 0, SMILES O=P(O)(O)OCC1=C[C@H](O)[C@H](O)[C@@H](O)[C@@H]1O
- Acceptor (MNXM8975; keggC:C00028)
- a reduced two electron carrier (MNXM36; metacycM:Donor-H2), H4*, charge 0, SMILES [H][*]([H])([H])[H]
- valienone 7-phosphate (MNXM9225; chebi:111522), C7H9O8P, charge -2, SMILES O=C1C=C(COP(=O)([O-])[O-])[C@@H](O)[C@H](O)[C@H]1O
EC numbers: 1.1.1

The same reaction in each source database:
- MetaCyc RXN-17376: valienone 7-phosphate + a reduced two electron carrier => valienol 7-phosphate + an oxidized electron carrier
- ModelSEED rxn47868: valienone-7-phosphate + Donor-H2 = Acceptor + valienol 7-phosphate
